Regulon: NikR regulon
Species: Rhodobacter sphaeroides 2.4.1
Database: RegPrecise 3
Biological process: Nickel homeostasis
Effector: Nickel ion, (Ni2+)
Regulator family: NikR
Regulator locus tag: RSP_3433
Regulog: NikR - Rhodobacterales
Regulator type: Transcription factor
Regulation mode: repressor
Size: 5 genes in 1 operons
Method: comparative genomics reconstruction; positions are relative to the first gene's start codon

Regulated operons:
Operon nikK-nikM-nikL-nikQ-nikO
  Site: GTATGAT-(14)-TTCATAC at -40 (score 7.6)
  nikK (RSP_6168): Additional periplasmic component NikK of nickel ECF transporter
  nikM (RSP_3207): Substrate-specific component NikM of nickel ECF transporter
  nikL (RSP_3208): Additional component NikL of nickel ECF transporter
  nikQ (RSP_3209): Transmembrane component NikQ of energizing module of nickel ECF transporter
  nikO (RSP_3211): ATPase component NikO of energizing module of nickel ECF transporter
